# C1y-C1y:*-*:C1y+C1y+N1b-C1y+C1y+N1b; O1a-O2b:*-P1b:C1y-C1y
KEGG reaction class RC00288 (atom-type changes at the reaction centre, the different atoms and the matched atoms)

Substrate-product pairs
  UDP-N-acetyl-alpha-D-glucosamine / N-Acetyl-D-mannosamine
  UDP-N,N'-diacetylbacillosamine / 2,4-Diacetamido-2,4,6-trideoxy-D-mannopyranose

Reactions
  UDP-N-acetyl-alpha-D-glucosamine + H2O <=> N-Acetyl-D-mannosamine + UDP (R00414)
  UDP-N,N'-diacetylbacillosamine + H2O <=> UDP + 2,4-Diacetamido-2,4,6-trideoxy-D-mannopyranose (R10187)

Pathways
  Amino sugar and nucleotide sugar metabolism (rn00520)
  O-Antigen nucleotide sugar biosynthesis (rn00541)
  Metabolic pathways (rn01100)
  Biosynthesis of nucleotide sugars (rn01250)

Orthologs
  UDP-N-acetylglucosamine 2-epimerase (hydrolysing) [EC:3.2.1.183] (K08068)
  bifunctional UDP-N-acetylglucosamine 2-epimerase / N-acetylmannosamine kinase [EC:3.2.1.183 2.7.1.60] (K12409)
  GDP/UDP-N,N'-diacetylbacillosamine 2-epimerase (hydrolysing) [EC:3.2.1.184] (K18429)
  UDP-N-acetylglucosamine 2-epimerase (hydrolysing) [EC:3.2.1.183] (K24257)
